# ZNF266 protein (gene ZNF266, UniProt A6QNY8, BMDBP01660)

Organism: Bos taurus
Type: enzyme
General function: Involved in nucleic acid binding

## Associated metabolites
trans-Aconitic acid